RABGAP1: pathway-derived functional interactions
Reactome functional interaction network. Organism: Homo sapiens.

RABGAP1 is functionally linked, without direction, to [same complex, shared input] RAB6A.